Candidate Homo sapiens genes, from OCR of the figure and alias matching: SMAD4, SMAD6, SMAD7, SMAD5, SMAD1, SMAD9, MKI67, SHH, APC, CTNNB1, UNG, BMPR1A, VIM

Caption: The BMP signaling pathway in HERS during tooth root development. Created with BioRender.com. BMP ligands (such as BMP2/4) bind to BMP receptor type II and BMPR1A complexes, thereby activating canonical BMP signaling and modulating the expression of downstream target genes, including Shh and Mki67. These genes play crucial roles in regulating the initiation, elongation and degeneration of HERS. As a downstream target of BMP signaling pathway in HERS, SHH also promotes the differentiation of root odontoblasts through the epithelial-mesenchymal interactions. The antagonistic interaction between BMP and Wnt signaling pathways further promotes the epithelial-mesenchymal transition during tooth development.
Paper: BMP signaling in the development and regeneration of tooth roots: from mechanisms to applications. Cangwei Liu, et al. Front Cell Dev Biol. 2023;11:1272201. PMC10540449, F4
Pathway figure: BMP signaling in the development and regeneration of tooth roots: from mechanisms to applications
